5 reactions in ModelSEED biochemistry, ordered through shared intermediates.

1. L-Tryptophan + DMAPP => PPi + 4-(3-Methylbut-2-enyl)-L-tryptophan
  Dimethylallyl-diphosphate:L-tryptophan dimethylallyltransferase, rxn01212; EC 2.5.1.34
2. S-Adenosyl-L-methionine + 4-(3-Methylbut-2-enyl)-L-tryptophan <=> S-Adenosyl-homocysteine + H+ + 4-DMA L-abrine
  RXN-11386.c, rxn21759; EC 2.1.1.261
3. 4-DMA L-abrine <=> chanoclavin
  RXN-11389.c, rxn21772
4. NAD + chanoclavin <=> NADH + H+ + Chanoclavine-I aldehyde
  unnamed reaction, rxn43395; EC 1.1.1.332; dG'0 6.9 +/- 0.3 kcal/mol (eQuilibrator)
5. H2O + 2 H+ + 2 Acceptor + 4-DMA L-abrine <=> CO2 + chanoclavin + 2 Donor-H2
  unnamed reaction, rxn47523

The MetaCyc pathway above is chanoclavine I aldehyde biosynthesis.
Classes: Indole Alkaloid Biosynthesis; Alkaloid Biosynthesis; Nitrogen-Containing Secondary Compound Biosynthesis; Secondary Metabolite Biosynthesis
Contained in: superpathway of ergotamine biosynthesis